osmE
Escherichia coli K-12 MG1655, RegulonDB 14.5

Location: 1821918-1822256, reverse strand
Promoter sequences: the transcription start is the capital letter

Genes in order:
1. osmE (b1739): osmotically-inducible lipoprotein OsmE

Transcription units:
- osmE, from promoter osmEp2 (sigma38), start -27 from osmE, sequence aagcggagccgtttcgttcacgggcttgaaaaagcgcccaatgtattccaggcttatctaAcacgctgataaacaagagga; repressed by IHF, Fis; ends at a mapped terminator. Weak evidence, PMID 7565114.
- osmE, from promoter osmEp (sigma70), start -27 from osmE, sequence aagcggagccgtttcgttcacgggcttgaaaaagcgcccaatgtattccaggcttatctaAcacgctgataaacaagagga; repressed by Fis, IHF; ends at a mapped terminator. Weak evidence, PMID 7565114.
